glycerol-1-phosphatase
EC 3.1.3.21
Class: Hydrolases > Acting on ester bonds > Phosphoric-monoester hydrolases
Systematic name: glycerol-1-phosphate phosphohydrolase
Also called: alpha-glycerophosphatase; alpha-glycerol phosphatase; glycerol 3-phosphatase; glycerol-3-phosphate phosphatase; glycerol 3-phosphate phosphohydrolase

Reaction:
- glycerol 1-phosphate + H2O = glycerol + phosphate

Reactions in KEGG:
- sn-Glycerol 3-phosphate + H2O <=> Glycerol + Orthophosphate (R00841)
- sn-Glycerol 1-phosphate + H2O <=> Glycerol + Orthophosphate (R07298)
- DL-Glycerol 1-phosphate + H2O <=> Glycerol + Orthophosphate (R08658)

Substrates:
- glycerol 1-phosphate; H2O

Products:
- glycerol; phosphate

Pathways:
- Glycerolipid metabolism (map00561)
- Metabolic pathways (map01100)

Comment:
- The Dunaliella enzyme acts more rapidly on sn-glycerol 1-phosphate than on the 3-phosphate. The enzyme from yeast also acts on propane-1,2-diol 1-phosphate, but not on a variety of other phosphate esters.

Orthologs:
- glycerol-1-phosphatase (K06117)
- (DL)-glycerol-3-phosphatase (GPP, K24189): Arabidopsis GPP1, GS1
- glycerol-1-phosphatase (GPP, K06116): budding yeast GPP2, GPP1

History:
- EC 3.1.3.21 created 1972, modified 1986

References:
- Sussman I and Avron M. Characterization and partial purification of DL-glycerol-1-phosphatase from Dunaliella salina. Biochim Biophys Acta 661:199-204 (1981)
